Curated chemical-gene interactions, Comparative Toxicogenomics Database
Organism: organism not stated

The compound results in decreased susceptibility to protein:
- IFNG (PMID 3422522)

Interactions in context:
- FAU protein results in decreased susceptibility to the compound (PMID 20025857)
- the compound inhibits the reaction [Dicumarol results in decreased activity of MAPK10 protein] (PMID 10531305)
- MPO protein results in increased activity of the compound (PMID 10368308)
- NFE2L2 protein results in decreased susceptibility to the compound (PMID 21059386)
- [NFE2L2 protein results in decreased susceptibility to the compound] which results in increased abundance of Glutathione (PMID 21059386)
- [Dicumarol results in decreased activity of NQO1 protein] which affects the activity of the compound (PMID 2113030)

Effects on cell and tissue processes:
- Aspirin inhibits the reaction [[the compound co-treated with Copper] results in increased DNA catabolic process] (PMID 12054526)
- [the compound co-treated with Copper] results in increased DNA catabolic process (PMID 12054526)

Compound: hydroquinone (MeSH C031927)
